Metabolic pathway of rutin
In Vitro Biotransformation and Anti-Inflammatory Activity of Constituents and Metabolites of Filipendula ulmaria. Anastasia Van der Auwera, et al. Pharmaceutics. 2023 Apr;15(4). PMC10146082, F4

Metabolic pathway of rutin. Detected metabolites are in black; non-detected metabolites are in grey.
